4-amino-4-deoxy-alpha-L-arabinose undecaprenyl phosphate biosynthesis in Escherichia coli O139:H28 (strain E24377A / ETEC)

Class: Glycolipid biosynthesis

Sub-pathway: 4-amino-4-deoxy-alpha-L-arabinose undecaprenyl phosphate from UDP-4-deoxy-4-formamido-beta-L-arabinose and undecaprenyl phosphate
Step 1 of 2: Undecaprenyl-phosphate 4-deoxy-4-formamido-L-arabinose transferase, gene arnC (EcE24377A_2549), UniProt A7ZP72, EC 2.4.2.53
  UDP-4-deoxy-4-formamido-beta-L-arabinose + di-trans,octa-cis-undecaprenyl phosphate = 4-deoxy-4-formamido-alpha-L-arabinopyranosyl di-trans,octa-cis-undecaprenyl phosphate + UDP [RHEA:27722]
  Location: Cell inner membrane; Multi-pass membrane protein
  Function: Catalyzes the transfer of 4-deoxy-4-formamido-L-arabinose from UDP to undecaprenyl phosphate. The modified arabinose is attached to lipid A and is required for resistance to polymyxin and cationic antimicrobial peptides.
  Evidence for the pathway: by sequence model
Step 2 of 2: Probable 4-deoxy-4-formamido-L-arabinose-phosphoundecaprenol deformylase ArnD, gene arnD (EcE24377A_2551), UniProt A7ZP74, EC 3.5.1.n3
  4-deoxy-4-formamido-alpha-L-arabinopyranosyl di-trans,octa-cis-undecaprenyl phosphate + H2O = 4-amino-4-deoxy-alpha-L-arabinopyranosyl di-trans,octa-cis-undecaprenyl phosphate + formate [RHEA:27734]
  Evidence for the pathway: by sequence model
